Protein Interactome of Muscle Invasive Bladder Cancer
Protein Interactome of Muscle Invasive Bladder Cancer. Akshay Bhat, et al. PLoS One. 2015;10(1):e0116404. PMC4287622, F4

Nodes in orange denote pathways identified as relevant in both literature and enrichment analysis; nodes in blue depict pathways of relevance according to enrichment analysis. The size of each node size scales with the number of gene symbols encoded in each pathway term.

Text mining of the figure suggests these Homo sapiens genes: CDKN1A, CDKN2A, TP53, CDK4, HRAS, RAF1, CCND1, JUN, THBS1, EGFR, COL3A1, COL11A1, FN1
